Organism: Klebsiella aerogenes (Enterobacter aerogenes)

Sub-pathway: uracil from uridine (phosphorylase route)
Step 1 of 1: Uridine phosphorylase, gene udp, UniProt O08444, EC 2.4.2.3
  uridine + phosphate = alpha-D-ribose 1-phosphate + uracil [RHEA:24388]
  Location: Cytoplasm
  Function: Catalyzes the reversible phosphorylytic cleavage of uridine to uracil and ribose-1-phosphate.

Pathway: UMP biosynthesis via salvage pathway (pyrimidine metabolism) in Klebsiella aerogenes (Enterobacter aerogenes).
